6-deoxyglucose
Mus musculus, Comparative Toxicogenomics Database, MeSH C037904

Effects on cell and tissue processes:
- [aristolochic acid I affects carbohydrate metabolic process] which results in increased abundance of 6-deoxyglucose, in Serum (PMID 39098565)
